# Pyridoxal phosphate
KEGG drug group DG00132

Members
* C00018  Pyridoxal phosphate
* D00006  Pyridoxal phosphate hydrate (JP18)  <JP>
* D03281  Pyridoxal calcium phosphate (JAN)

Comment
* ATC code: A11HA06
